# Membranoproliferative Glomerulonephritis, Type III
Organism: Homo sapiens
Source: DisGeNet, disease

Members (6):
ALB, C1QA, CFH, DGKE, PON1, TSLP